Organism: Homo sapiens
Category: Drug Action

## Compounds and other labels in the diagram
Prazepam

Pathway: Prazepam Drug Metabolism Action Pathway (PW145457)